Intestinal Infection of Candida albicans: Preventing the Formation of Biofilm by C. albicans and Protecting the Intestinal Epithelial Barrier
Intestinal Infection of Candida albicans: Preventing the Formation of Biofilm by C. albicans and Protecting the Intestinal Epithelial Barrier. Ziyao Peng, et al. Front Microbiol. 2021;12:783010. PMC8847744, F5

Signal transducers and activators of transcription 3 (STAT3) protect the intestinal epithelial barrier. The activation and tyrosine phosphorylation of Janus kinase 2 (JAK2) are resulted in by Leptin binding to the long form LRb, which causes follow-up phosphorylation of downstream tyrosine residues (Tyr985, Tyr1077, and Tyr1138) in the intracellular tail of LRb. The phosphorylation-dependent activation of signal transducers and activators of transcription 3 (STAT3) are bound and mediated by Phosphorylated Tyr1138, activating transcription of suppressor of cytokine signaling 3 (SOCS3) and other positive effectors of leptin action. The SH2-containing tyrosine phosphatase SHP-2 is recruited by Phosphorylated Tyr985, activating the signaling path culminating in extracellular signal-regulated kinase (ERK) activation. The C-EPIYA-CagA-mediated JAK/STAT Pathway and gp130-mediated STAT1/3 signaling plays a protective role in intestinal epithelium.

Candidate Homo sapiens genes, from OCR of the figure and alias matching: BAD, BAX, JAK2, STAT3, SOCS3, STAT1
